C50 Carotenoid Biosynthesis

ModelSEED biochemistry holds 17 reactions in this class.

Broader classes: Carotenoid Biosynthesis; Terpenoid Biosynthesis; Secondary Metabolite Biosynthesis

Pathways whose reactions all fall in this class (4):
- bacterioruberin biosynthesis (6 reactions)
- C.p.450 monoglucoside biosynthesis (7 reactions)
- decaprenoxanthin diglucoside biosynthesis (5 reactions)
- sarcinaxanthin diglucoside biosynthesis (5 reactions)